Pathway figure: Non-coding RNAs as integrators of the effects of age, genes, and environment on ovarian aging
Paper: Non-coding RNAs as integrators of the effects of age, genes, and environment on ovarian aging. Danila Cuomo, et al. Cell Death Dis. 2019 Feb;10(2):88. PMC6349928, Fig. 1
Automatic matches of the figure's words to Homo sapiens gene names (unchecked): FOXO3, PTEN, AMH, MIR143, MIR145

Caption: Ovarian aging triggers miRNAs dysregulation that would impact on genes/proteins involved in the PI3K/AKT signaling pathway, thereby contributing to the depletion of the primordial follicle pool
